A compound

[Properties]
* Formula: C11H9NO4
* Exact mass: 219.0532
* Mol weight: 219.19

[Reactions]
* Xanthurenic acid + S-Adenosyl-L-methionine <=> this compound + S-Adenosyl-L-homocysteine (R03955, EC 2.1.1.-)

[Pathways]
* Tryptophan metabolism (map00380)

This compound is 8-Methoxykynurenate.
KEGG compound C05830
Also called: Xanthurenic acid 8-methyl ether

[Cross-references]
* CAS: 2929-14-8
* PubChem: 8124
* ChEBI: 2323
* J-GLOBAL: J13.735I
